Organism: Homo sapiens

Regulation collected from pathway and interaction resources:
1. Signalling regulators without a cited paper, each inhibits [this gene product]: PIK3CG [Wang]
2. Binding partners, no direction known: BIRC2 [HINT, HuRI, InnateDB, IntAct; PMID 25910212, 25416956, 32296183]

Intercellular roles and location: extracellular, intracellular, ligand, secreted

Target: NMB
Identifier: P08949
Protein name: Neuromedin-B